Reaction: 2 S-adenosyl-L-homocysteine (MNXM1102167) + CO2 (MNXM13) + Precorrin 8 (MNXM729940) = 2 S-adenosyl-L-methionine (MNXM1363767) + precorrin-6B (MNXM729283)
Not balanced or not checked.

The same reaction in each source database:
- BiGG: 2 S-Adenosyl-L-homocysteine + CO2 CO2 + 2 H+ + Precorrin 8 = 2 S-Adenosyl-L-methionine + Precorrin 6B
- BiGG: 2 S-Adenosyl-L-homocysteine + CO2 CO2 + 3 H+ + Precorrin 8 = 2 S-Adenosyl-L-methionine + Precorrin 6B

Names: Precorrin-6Y C5,15-methyltransferase (decarboxylating); Precorrin-6B methyltransferase; precorrin-6B C(5,15)-methyltransferase (decarboxylating)
EC numbers: 2.1.1.132 (precorrin-6B C(5,15)-methyltransferase (decarboxylating))
Source identifiers: BiGG PC6YM, BiGG PC6YM_1
MetaNetX MNXR149153
